Pathway figure: High-Throughput Sequencing of mGluR Signaling Pathway Genes Reveals Enrichment of Rare Variants in Autism
Paper: High-Throughput Sequencing of mGluR Signaling Pathway Genes Reveals Enrichment of Rare Variants in Autism. Raymond J. Kelleher III, et al. PLoS One. 2012;7(4):e35003. PMC3338748, F2
Candidate Homo sapiens genes, from OCR of the figure and alias matching: YES1, ETFA, MAF, BRD2

Caption: (A) The flow diagram depicts the experimental strategy for SNV discovery and confirmation. For the AGRE and control cohorts, orthogonal multiplexing was performed to prepare two distinct sets of sample pools (15 pools of 20 samples each, or 20 pools of 15 samples each). Following enrichment of exonic target regions for all 18 mGluR pathway genes, SNVs were identified and confirmed by deep resequencing of orthogonal pools on two independent NGS platforms (Illumina GAII and the Helicos HeliScope). SNVs concordantly detected on both platforms were then analyzed as shown in panel B. (B) The flow diagram depicts the procedure used to classify the presumptive functional effects of identified variants. SNVs concordantly detected on both NGS platforms were classified as common or rare using a minor allele frequency (maf) threshold of 1%. Common SNVs, rare SNVs occurring in both autism and control populations, and rare synonymous (silent) SNVs were considered likely to be benign. Rare SNVs in intronic sequences flanking exons that did not affect conserved splice donor or acceptor sites or in 5′ untranslated regions were classified as not benign but of unknown significance. Rare SNVs causing missense substitutions or occurring in mRNA 3′ untranslated regions (and therefore possibly affecting mRNA stability or translation , ) were considered possibly deleterious, and rare SNVs causing nonsense mutations or affecting conserved splice donor or acceptor sequences were considered probably deleterious. These latter two categories of SNVs were together considered potentially deleterious.
